Drug: Tiludronate disodium (USAN)
KEGG drug D02285
Also called: Skelid (TN)

Properties:
  Formula: C7H7ClO6P2S. 2Na
  Exact mass: 361.8922
  Mol weight: 362.57

Efficacy:
  Antiresorptive, Osteoporosis agent

Class:
  Musculo-skeletal system agent
  DG03232  Osteoporosis agent
  DG01600  Bisphosphonate

Classification:
  Anatomical Therapeutic Chemical (ATC) classification > M MUSCULO-SKELETAL SYSTEM > M05 DRUGS FOR TREATMENT OF BONE DISEASES > M05B DRUGS AFFECTING BONE STRUCTURE AND MINERALIZATION > M05BA Bisphosphonates > M05BA05 Tiludronic acid
  Drug groups > Musculo-skeletal system agent > DG03232  Osteoporosis agent > DG01600  Bisphosphonate > DG00784  Tiludronic acid

Comment:
  Bisphosphonate
  Osteoporosis treatment and prevention, Paget's disease treatment
  ATC code: M05BA05
  Chemical structure group: DG00784

Cross-references:
  CAS: 149845-07-8
  PubChem: 7849344
  LigandBox: D02285
